Gene cluster studied by experiment.
Organism: Zobellia galactanivorans
Genome: FP476056.1, 3067454-3083329
Loci: ZOBELLIA_2613-ZOBELLIA_2624
Evidence: sequence homology analysis, Northern Blot, RT-qPCR, electrophoretic mobility shift assay, clone and expression, gene deletion mutant and growth assay
PMID: 30524390+32585009

Genes in order:

ZOBELLIA_2613 (pfp), 1-1227 (-): Diphosphate-fructose-6-phosphate 1-phosphotransferase
ZOBELLIA_2614 (kdgK1), 1246-2286 (-): signal transduction protein, PfkB
ZOBELLIA_2615, 2341-3096 (-): Acetoin(diacetyl) reductase
ZOBELLIA_2616, 3133-4410 (-): transporter, TC 2.A.1.14.25
ZOBELLIA_2617, 4641-5369 (-): transcription factor, GntR,DBD-SUPERFAMILY + 0039384
ZOBELLIA_2618 (alyA2), 5611-6534 (-): CAZyme, PL7
ZOBELLIA_2619, 6543-7424 (-): Conserved hypothetical lipoprotein
ZOBELLIA_2620, 7455-8885 (-): SusD/RagB family lipoprotein
ZOBELLIA_2621, 8919-12044 (-): transporter, TC 1.B.14.6.2
ZOBELLIA_2622, 12503-13255 (-): Short-chain dehydrogenase/reductase
ZOBELLIA_2623 (kdgF), 13261-13611 (-): signal transduction protein, AraC_binding
ZOBELLIA_2624 (alyA3), 13621-15876 (-): CAZyme, PL17_2 + PL17

This is alginate degradation locus of Zobellia galactanivorans (PUL0151).